# N-acetylneuraminate lyase (nanA, b3225, UniProt P0A6L4); also called N-acetylneuraminate pyruvate-lyase, N-acetylneuraminic acid aldolase, NALase, Sialate lyase, Sialic acid aldolase, Sialic acid lyase

Organism: Escherichia coli K-12 MG1655
EC: 4.1.3.3
Location: Cytoplasm
General function: Involved in catalytic activity
Specific function: Catalyzes the cleavage of N-acetylneuraminic acid (sialic acid) to form pyruvate and N-acetylmannosamine via a Schiff base intermediate

## Reactions
N-Acetylneuraminic acid => Pyruvic acid + N-Acetylmannosamine

## Pathways
N-acetylneuraminate and N-acetylmannosamine and N-acetylglucosamine degradation (PW002030); Amino sugar and nucleotide sugar metabolism (ec00520)

## Metabolites
N-Acetylmannosamine; N-acetylneuraminate; N-Acetylneuraminic acid; Pyruvic acid

## Gene Ontology
Component: cell part; cytoplasm; intracellular part
Function: carbon-carbon lyase activity; catalytic activity; lyase activity; N-acetylneuraminate lyase activity; oxo-acid-lyase activity
Process: carbohydrate metabolic process; metabolic process; primary metabolic process

## References
PMID 1646603, PMID 9278503, PMID 16738553, PMID 8081752, PMID 9047371, PMID 3909108